Compound: 5alpha-Androstan-17beta-ol
KEGG compound C14254
Also called: Androstan-17-ol

Properties
* Formula: C19H32O
* Exact mass: 276.2453
* Mol weight: 276.46

Cross-references
* CAS: 1225-43-0
* PubChem: 7847064
* NIKKAJI: J80.102J
